O1a-O2a:*-C8y:C1a-C1a
KEGG reaction class RC00233 (atom-type changes at the reaction centre, the different atoms and the matched atoms)

Substrate-product pairs:
  Methanol / 3-O-Methylgallate
  Methanol / 2,4-Dinitroanisole

Reactions:
  Gallate + Methanol <=> 3-O-Methylgallate + H2O (R03551)
  3-O-Methylgallate + Oxygen <=> 2-Pyrone-4,6-dicarboxylate + Methanol (R04280)
  2,4-Dinitroanisole + H2O <=> Methanol + 2,4-Dinitrophenol (R11189)

Orthologs:
  protocatechuate 4,5-dioxygenase, alpha chain [EC:1.13.11.8] (K04100)
  protocatechuate 4,5-dioxygenase, beta chain [EC:1.13.11.8] (K04101)
  3-O-methylgallate 3,4-dioxygenase [EC:1.13.11.-] (K15065)
